SART1
Organism: Homo sapiens
Identifier: O43290
Protein name: U4/U6.U5 tri-snRNP-associated protein 1

Regulation collected from pathway and interaction resources:
ATM (Serine-protein kinase ATM) acts on SART1 [SPIKE; PMID 17525332]
Binding partners, no direction known: APP [HINT, InnateDB; PMID 21244100, 21832049]; PRPF3 [HINT, IntAct, Lit-BM-17; PMID 16723661, 30975767, 33961781, 11350945]; PRPF6 [HINT, IntAct, Lit-BM-17; PMID 16723661, 28781166, 30315277, 30975767, 33961781, 38658629, 38778104]; SNRNP200 [HINT, Lit-BM-17; PMID 16723661, 30975767, 38778104]; SNW1 [HINT, IntAct, Lit-BM-17; PMID 20467437, 22365833]; UBL5 [HINT, HPRD, IntAct, Lit-BM-17, SPIKE; PMID 15620657, 21614000, 23726919, 24872507, 25092792, 30315277, 38658629, 22365833, 17145710]; WBP4 [DOMINO, HINT, SPIKE; PMID 16055720, 33961781]

Intercellular roles and location: intracellular